# Demethylalangiside <=> Alangiside
KEGG reaction R05888

[Equation]
Demethylalangiside <=> Alangiside

[Compounds]
- Alangiside (C09330, C25H31NO10)
- Demethylalangiside (C11813, C24H29NO10)

[Substrate-product pairs]
- Alangiside / Demethylalangiside (RC00392)

[Pathways]
- Isoquinoline alkaloid biosynthesis (map00950)

[Comment]
- unclear reaction
